Cluster analysis of splenocyte microRNAs in the pig reveals key signal regulators of immunomodulation in the host during acute and chronic Toxoplasma gondii infection
Cluster analysis of splenocyte microRNAs in the pig reveals key signal regulators of immunomodulation in the host during acute and chronic Toxoplasma gondii infection. Zhaofeng Hou, et al. Parasit Vectors. 2022;15:58. PMC8851844, F8

miRNAs in subcluster H3-K17-SOM1 involved in the regulation of the C-type lectin receptor signaling pathway. The target genes marked by red nodes were found to be potentially regulated by the corresponding miRNAs

Candidate Homo sapiens genes, from OCR of the figure and alias matching: CBLB, CYLD, MIR328, RAD1, BCL3, RELB, MIR27B, IRF9, STAT2, NPAT, TAL1
